Reaction: Very-long-chain trans-2,3-dehydroacyl-CoA + NADPH = NADP(+) + a very-long-chain fatty acyl-CoA
Not balanced or not checked.
Compounds:
- Very-long-chain trans-2,3-dehydroacyl-CoA (MNXM163004; keggC:C20879), C26H41N7O17P3S*, charge 0, SMILES [*]CC/C=C/C(=O)SCCNC(=O)CCNC(=O)[C@H](O)C(C)(C)COP(=O)(O)OP(=O)(O)OC[C@H]1O[C@@H](N2C=NC3=C2N=CN=C3N)[C@H](O)[C@@H]1OP(=O)(O)O
- NADPH (MNXM738702; chebi:57783), C21H26N7O17P3, charge -4, SMILES NC(=O)C1=CN([C@@H]2O[C@H](COP(=O)([O-])OP(=O)([O-])OC[C@H]3O[C@@H](N4C=NC5=C4N=CN=C5N)[C@H](OP(=O)([O-])[O-])[C@@H]3O)[C@@H](O)[C@H]2O)C=CC1
- NADP(+) (MNXM5; chebi:58349), C21H25N7O17P3, charge -3, SMILES NC(=O)C1=CC=C[N+]([C@@H]2O[C@H](COP(=O)([O-])OP(=O)([O-])OC[C@H]3O[C@@H](N4C=NC5=C4N=CN=C5N)[C@H](OP(=O)([O-])[O-])[C@@H]3O)[C@@H](O)[C@H]2O)=C1
- a very-long-chain fatty acyl-CoA (MNXM728070; metacycM:VERY-LONG-CHAIN-FATTY-ACYL-COA), C44H75N7O17P3S*, charge -4, SMILES [*]CCCCCCCCCCCCCCCCCCCCCCC(=O)SCCNC(=O)CCNC(=O)[C@H](O)C(C)(C)COP(=O)([O-])OP(=O)([O-])OC[C@H]1O[C@@H](N2C=NC3=C2N=CN=C3N)[C@H](O)[C@@H]1OP(=O)([O-])[O-]

The same reaction in each source database:
- MetaCyc: a very-long-chain 2,3,4-saturated fatty acyl CoA + NADP+ <= a very-long-chain (2E)-2-enoyl-CoA + NADPH + H+

Names: very-long-chain enoyl-CoA reductase
EC numbers: 1.3.1.93 (very-long-chain enoyl-CoA reductase)
Source identifiers: MetaCyc RXN-7711
MetaNetX MNXR122010
